# Pyrvinium pamoate (JAN/USP)
KEGG drug D00489
Also called: Povan (TN)

Properties:
* Formula: (C26H28N3)2. C23H14O6
* Exact mass: 1150.5357
* Mol weight: 1151.39

Efficacy:
* Anthelmintic

Classification:
* Anatomical Therapeutic Chemical (ATC) classification > P ANTIPARASITIC PRODUCTS, INSECTICIDES AND REPELLENTS > P02 ANTHELMINTICS > P02C ANTINEMATODAL AGENTS > P02CX Other antinematodals > P02CX01 Pyrvinium
* Classification of Japanese OTC drugs > Agents for digestive organs > 19 Antiparasitics
* Risk category of Japanese OTC drugs > Second-class OTC drugs > Inorganic and organic chemicals > Pyrvinium pamoate
* Antimicrobials > Antiparasitics > Antinematodal agents > Others

Comment:
* ATC code: P02CX01
* Chemical structure group: DG01027

Cross-references:
* CAS: 3546-41-6
* PubChem: 7847555
* LigandBox: D00489
* NIKKAJI: J383.163I
